Oxysterol binding protein (OSBP) structure and function

Organism: Plasmodium falciparum 3D7
Source: Malaria Parasite Metabolic Pathways (MPMP)

Category: Physiology > Other organelles

Proteins in the map:
- Arf1-GTP: PF3D7_1020900 (ADP-ribosylation factor 1)
- OSBP: PF3D7_1131800 (oxysterol-binding protein, putative)
- PI(4)P (EC 2.7.1.67): PF3D7_0509800 (phosphatidylinositol 4-kinase beta)
- VAP-A: PF3D7_1439800 (vesicle-associated membrane protein, putative)
